Curated chemical-gene interactions, Comparative Toxicogenomics Database
Organism: Rattus norvegicus

The compound affects the expression of protein:
- Pdgfb (PMID 11316950)

Compound: hirulog-like peptide (MeSH C479171)
